Organism: Homo sapiens
Source: DisGeNet, disease

Members (26):
1. DUOX2, DUOXA2, FOXE1, GLIS3, GNAS, HESX1, IGSF1, IYD, LHX3, LHX4, NKX2-1, NKX2-5, OTX2, PAX8, POU1F1, PRKAR1A, PROP1, SLC26A4, SLC5A5, SOX3, TBL1X, THRA, TPO, TRHR, TSHB, TSHR

Category: Thyroid Agenesis